FKBP4 (Homo sapiens): relations recorded in Comparative Toxicogenomics Database
Gene-to-gene relations here were derived automatically, often by joining two papers through a shared chemical. They need not mean that one gene acts on the other.

FKBP4 has its expression controlled by ESR2 [PMID 20404318]; FGF2 [PMID 37664457].
FKBP4 has its state changed by OGA.
FKBP4 is affected by 17beta-estradiol [PMID 14699072, 15598610, 16474171, 20106945, 20404318, 31614463 and 1 more]; 2-methylcholine [PMID 21179406]; 4,4'-sulfonyldiphenol [PMID 34186270]; 4-hydroxyphenyl retinamide [PMID 16671099]; Bisphenol B [PMID 34186270]; Enterolactone [PMID 19167446]; FR900359 [PMID 37730182]; Resveratrol [PMID 19167446]; Silver [PMID 26014281, 28959546]; Zinc deficiency [PMID 18593933]; acrylamide [PMID 32763439]; aflatoxin B1 [PMID 27153756]; all-trans-retinoic acid [PMID 33167477]; antimycin A [PMID 33512557]; aristolochic acid A [PMID 33212167]; bisphenol A [PMID 16474171, 21786754, 22574217, 25181051, 32145629, 32387340 and 2 more]; bisphenol F [PMID 34186270]; butan-1-ol [PMID 29432896]; cadmium atom [PMID 21120746, 23369406, 26125595]; cadmium sulfate [PMID 21783983]; cannabidiol [PMID 27714895]; chloropicrin [PMID 26352163]; copper(II) chloride [PMID 17211630]; copper(II) sulfate [PMID 19549813]; cosmetic [PMID 33325755].
FKBP4 is affected by coumarin [PMID 35688186]; coumestrol [PMID 19167446]; cyclosporin A [PMID 20106945]; deguelin [PMID 33512557]; dimethylarsinous acid [PMID 23487506]; doxorubicin [PMID 29803840]; enzyme inhibitor [PMID 23301498]; ethanol [PMID 28986285]; ethyl methanesulfonate [PMID 23649840]; flame retardant [PMID 33325755]; formaldehyde [PMID 17938736, 23649840, 27664576]; genistein [PMID 16474171]; ivermectin [PMID 32959892]; lead(0) [PMID 19921347]; methotrexate [PMID 24449571]; methyl methanesulfonate [PMID 23649840]; methylisothiazolinone [PMID 31629900]; naphthoquinone [PMID 23811387]; paracetamol [PMID 21420995]; perfluorooctanoic acid [PMID 33325755]; phytoestrogen [PMID 33325755]; plasticiser [PMID 33325755]; polychlorobiphenyl [PMID 16474171]; ribonucleotide; rotenone [PMID 23186747, 28374803, 33512557].
FKBP4 is affected by silicon dioxide [PMID 25351596]; sodium arsenite [PMID 21281968, 29319823, 29361514, 34032870]; tebufenpyrad [PMID 33512557]; temozolomide [PMID 31758290]; testosterone enanthate [PMID 17440010]; titanium dioxide [PMID 30910687]; valproic acid [PMID 15901671, 21318169, 24935251, 25979313, 29154799].